HAUS7 (HAUS augmin-like complex, subunit 7)
Signalling relations curated in SPIKE. Organism: Homo sapiens.

- Interacts with: ATF2 (Y2H) [PMID 19447967]